Candidate Homo sapiens genes, from OCR of the figure and alias matching: PVR, RPE, YAP1, TAFAZZIN, WWTR1, ACTA1, ACTA2, ACTB, ACTC1, ACTG1, ACTG2, TEAD1, TEAD2, TEAD3, TEAD4, MYH14, MYO6, MYO10, MYO16, MYO19, MYH1, MYH10, MYH11, MYH13, MYH15, MYH16, MYH2, MYH3, MYH4, MYH6, MYH7, MYH7B, MYH8, MYH9, MYO1A, MYO1B, MYO1C, MYO1D, MYO1E, MYO1F, MYO1G, MYO1H, MYO3A, MYO3B, MYO5A, MYO5B, MYO5C, MYO7A, MYO7B, MYO9A, MYO9B, MYO15A, MYO15B, MYO18A, MYO18B, MYL1, MYL3, MYL4, MYL6, MYL6B, MYL10, MYL12A, MYL12B, MYL2, MYL5, MYL7, MYL9, MYL11, CCN2, COL6A1, COL6A2, COL6A3, COL6A5, COL6A6, COL7A1, COL8A1, COL8A2, COL9A1, COL9A2, COL9A3, COL10A1, COL11A1, COL11A2, COL12A1, COL13A1, COL14A1, COL15A1, COL16A1, COL17A1, COL18A1, COL19A1, COL20A1, COL21A1, COL22A1, COL23A1, COL24A1, COL25A1, COL26A1, COL27A1, COL28A1, COL1A1, COL1A2, COL4A1, COL4A2, COL4A3, COL4A4, COL4A5, COL4A6, COL5A1, COL5A2, COL5A3, MYC, ITGA1, ITGA10, ITGA11, ITGA2, ITGA2B, ITGA3, ITGA4, ITGA5, ITGA6, ITGA7, ITGA8, ITGA9, ITGAD, ITGAE, ITGAL, ITGAM, ITGAV, ITGAX, ITGB1, ITGB2, ITGB3, ITGB4, ITGB5, ITGB6, ITGB7, ITGB8, ITGBL1, POC1A

Caption: ECM stiffness-regulated mechanical signaling pathways in RPE cells. (a) Increased ECM stiffness leads to the generation of abnormal RPE cells. (b) The RPE cells are located outside the retina and attached to the choroid. (c) Increased ECM stiffness modulates intracellular downstream signaling molecules such as YAP/TAZ and F-actin through integrins and other transmembrane proteins, thereby promoting phosphorylation of YAP and its subsequent translocation of nuclear where it interacts with the TEAD family of transcription factors to form transcription complexes that further regulate RPE cell migration, proliferation, and contraction of target genes (including CTGF, collagen I, α-SMA, c-MYC) that are implicated in PVR development. RPE: retinal pigment epithelium. PVR: proliferative vitreoretinopathy. CTGF: connective tissue growth factor. α-SMA: α-smooth muscle actin. TGF-β: transforming growth factor-β
Paper: Extracellular-Matrix Mechanics Regulate the Ocular Physiological and Pathological Activities. Ran Zhang, et al. J Ophthalmol. 2023;2023(NA). PMC10386902, F1
Pathway figure: ECM stiffness-regulated mechanical signaling pathways in RPE cells
